Purine metabolism in Cereibacter sphaeroides
Subsystem of Imam2013 - Metabolic network in Rhodobacter sphaeroides (iRsp1140) (BioModels MODEL1304240000), a genome-scale metabolic model of Cereibacter sphaeroides. It holds 80 reactions and 53 genes.

1. phosphoribosylamine--glycine ligase (RXN0701)
   ATP + 5-Phosphoribosylamine + Glycine <-> ADP + Orthophosphate + 5'-Phosphoribosylglycinamide + H  (cytosol)
   Genes: RSP_1847

2. phosphoribosylglycinamide formyltransferase (RXN0702)
   10-Formyltetrahydrofolate + 5'-Phosphoribosylglycinamide <-> Tetrahydrofolate + 5'-Phosphoribosyl-N-formylglycinamide + H  (cytosol)
   Genes: RSP_1970

3. phosphoribosylaminoimidazolecarboxamide formyltransferase (RXN0710)
   10-Formyltetrahydrofolate + 1-(5'-Phosphoribosyl)-5-amino-4-imidazolecarboxamide <-> Tetrahydrofolate + 1-(5'-Phosphoribosyl)-5-formamido-4-imidazolecarboxamide  (cytosol)
   Genes: RSP_1100

4. phosphoribosylformylglycinamidine (FGAM) synthetase (RXN0703)
   ATP + 5'-Phosphoribosyl-N-formylglycinamide + L-Glutamine + H2O <-> ADP + Orthophosphate + 2-(Formamido)-N1-(5'-phosphoribosyl)acetamidine + L-Glutamate + H  (cytosol)
   Genes: RSP_2127 and RSP_2128 and RSP_2951

5. amidophosphoribosyltransferase (RXN0700)
   5-Phosphoribosylamine + Diphosphate + L-Glutamate <-> L-Glutamine + 5-Phospho-alpha-D-ribose1-diphosphate + H2O  (cytosol)
   Genes: RSP_2454

6. GMP synthase (RXN0746)
   ATP + Xanthosine5'-phosphate + L-Glutamine + H2O <-> AMP + Diphosphate + GMP + L-Glutamate + 2 H  (cytosol)
   Genes: RSP_0005

7. adenine phosphoribosyltransferase (RXN0712)
   GMP + Diphosphate <-> Guanine + 5-Phospho-alpha-D-ribose1-diphosphate  (cytosol)
   Genes: RSP_1836 or RSP_2786 or RSP_2342

8. adenine phosphoribosyltransferase (RXN0711)
   AMP + Diphosphate <-> Adenine + 5-Phospho-alpha-D-ribose1-diphosphate  (cytosol)
   Genes: RSP_1836

9. adenine phosphoribosyltransferase (RXN0713)
   1-(5'-Phosphoribosyl)-5-amino-4-imidazolecarboxamide + Diphosphate + H <-> 5-Amino-4-imidazolecarboxyamide + 5-Phospho-alpha-D-ribose1-diphosphate  (cytosol)
   Genes: RSP_1836

10. hypoxanthine phosphoribosyltransferase (RXN0733)
   IMP + Diphosphate <-> Hypoxanthine + 5-Phospho-alpha-D-ribose1-diphosphate  (cytosol)
   Genes: RSP_2786

11. xanthine-guanine phosphoribosyltransferase (RXN0745)
   Xanthosine5'-phosphate + Diphosphate <-> Xanthine + 5-Phospho-alpha-D-ribose1-diphosphate  (cytosol)
   Genes: RSP_2342 or RSP_2786

12. xanthine dehydrogenase (RXN0697)
   Xanthine + NAD + H2O <-> Urate + NADH + H  (cytosol)
   Genes: (RSP_3204 and RSP_3206 and RSP_3205) or (RSP_3554 and RSP_3555)

13. RXN1293
   Urate + Oxygen + H2O <-> 5-Hydroxyisourate + H2O2  (cytosol)
   Genes: ?

14. transthyretin-like protein (RXN0766)
   5-Hydroxyisourate + H2O -> 5-Hydroxy-2-oxo-4-ureido-2,5-dihydro-1H-imidazole-5-carboxylate + H  (cytosol)
   Genes: RSP_1555

15. RXN1783
   5-Hydroxy-2-oxo-4-ureido-2,5-dihydro-1H-imidazole-5-carboxylate + H -> Allantoin + CO2  (cytosol)
   Genes: none (spontaneous)

16. Allantoin amidohydrolase (RXN1753)
   Allantoin + H2O <-> Allantoate + H  (cytosol)
   Genes: RSP_3462

17. Allantoate amidinohydrolase (RXN1754)
   Allantoate + H2O <-> (-)-Ureidoglycolate + Urea  (cytosol)
   Genes: RSP_0184

18. ureidoglycolate hydrolase (RXN0767)
   (-)-Ureidoglycolate + H2O + 2 H -> Glyoxylate + 2 NH3 + CO2  (cytosol)
   Genes: RSP_1552

19. Urate oxidoreductase (RXN1777)
   5-Hydroxyisourate + NADH + H -> Urate + H2O + NAD  (cytosol)
   Genes: ?

20. xanthine dehydrogenase (RXN0698)
   Hypoxanthine + NAD + H2O <-> Xanthine + NADH + H  (cytosol)
   Genes: (RSP_3204 and RSP_3206 and RSP_3205) or (RSP_3554 and RSP_3555)

21. purine nucleoside phosphorylase (RXN0725)
   Xanthosine + Orthophosphate <-> Xanthine + alpha-D-Ribose1-phosphate  (cytosol)
   Genes: RSP_2207

22. nucleoside hydrolase (RXN0732)
   Xanthosine + H2O <-> Xanthine + D-Ribose  (cytosol)
   Genes: RSP_2914

23. nucleoside hydrolase (RXN0729)
   Adenosine + H2O <-> Adenine + D-Ribose  (cytosol)
   Genes: RSP_2914

24. nucleoside hydrolase (RXN0730)
   Guanosine + H2O <-> Guanine + D-Ribose  (cytosol)
   Genes: RSP_2914

25. nucleoside hydrolase (RXN0731)
   Inosine + H2O <-> Hypoxanthine + D-Ribose  (cytosol)
   Genes: RSP_2914

26. purine nucleoside phosphorylase (RXN0723)
   Inosine + Orthophosphate <-> Hypoxanthine + alpha-D-Ribose1-phosphate  (cytosol)
   Genes: RSP_2207

27. purine nucleoside phosphorylase (RXN0728)
   Deoxyinosine + Orthophosphate <-> Hypoxanthine + 2-Deoxy-D-ribose1-phosphate  (cytosol)
   Genes: RSP_2207

28. purine nucleoside phosphorylase (RXN0726)
   Deoxyguanosine + Orthophosphate <-> Guanine + 2-Deoxy-D-ribose1-phosphate  (cytosol)
   Genes: RSP_2207

29. purine nucleoside phosphorylase (RXN0724)
   Guanosine + Orthophosphate <-> Guanine + alpha-D-Ribose1-phosphate  (cytosol)
   Genes: RSP_2207

30. guanine deaminase (RXN0747)
   Guanine + H2O + H -> Xanthine + NH3  (cytosol)
   Genes: RSP_1896

31. purine nucleoside phosphorylase (RXN0722)
   Adenosine + Orthophosphate <-> Adenine + alpha-D-Ribose1-phosphate  (cytosol)
   Genes: RSP_2207

32. purine nucleoside phosphorylase (RXN0727)
   Deoxyadenosine + Orthophosphate <-> Adenine + 2-Deoxy-D-ribose1-phosphate  (cytosol)
   Genes: RSP_2207

33. adenine deaminase (RXN0759)
   Adenine + H2O + H -> Hypoxanthine + NH3  (cytosol)
   Genes: RSP_0985

34. 5-nucleotidase (RXN0716)
   GMP + H2O -> Guanosine + Orthophosphate  (cytosol)
   Genes: RSP_0955 or RSP_2545

35. guanylate kinase (RXN0748)
   ATP + GMP <-> ADP + GDP  (cytosol)
   Genes: RSP_2919

36. phosphoribosylaminoimidazole synthetase (RXN0704)
   ATP + 2-(Formamido)-N1-(5'-phosphoribosyl)acetamidine -> ADP + Orthophosphate + Aminoimidazoleribotide + 2 H  (cytosol)
   Genes: RSP_1969

37. phosphoribosylaminoimidazole carboxylase (RXN0705)
   ATP + Aminoimidazoleribotide + HCO3- -> ADP + Orthophosphate + 5-Carboxyamino-1-(5-phospho-D-ribosyl)imidazole + H  (cytosol)
   Genes: RSP_1570

38. N5-carboxyaminoimidazole ribonucleotide mutase (RXN0706)
   5-Carboxyamino-1-(5-phospho-D-ribosyl)imidazole <-> 1-(5-Phospho-D-ribosyl)-5-amino-4-imidazolecarboxylate  (cytosol)
   Genes: RSP_1571

39. phosphoribosylaminoimidazole-succinocarboxamide synthase (RXN0707)
   ATP + 1-(5-Phospho-D-ribosyl)-5-amino-4-imidazolecarboxylate + L-Aspartate <-> ADP + Orthophosphate + 1-(5'-Phosphoribosyl)-5-amino-4-(N-succinocarboxamide)-imidazole + H  (cytosol)
   Genes: RSP_2126 or RSP_2258

40. adenylosuccinate lyase (RXN0709)
   1-(5'-Phosphoribosyl)-5-amino-4-(N-succinocarboxamide)-imidazole <-> Fumarate + 1-(5'-Phosphoribosyl)-5-amino-4-imidazolecarboxamide  (cytosol)
   Genes: RSP_2221

41. adenylosuccinate lyase (RXN0708)
   N6-(1,2-Dicarboxyethyl)-AMP <-> Fumarate + AMP  (cytosol)
   Genes: RSP_2221

42. 5-nucleotidase (RXN0714)
   AMP + H2O -> Adenosine + Orthophosphate  (cytosol)
   Genes: RSP_0955 or RSP_2545

43. adenosine deaminase (RXN0756)
   Adenosine + H2O + H -> Inosine + NH3  (cytosol)
   Genes: RSP_1597

44. 5-nucleotidase (RXN0719)
   dAMP + H2O -> Deoxyadenosine + Orthophosphate  (cytosol)
   Genes: RSP_0955 or RSP_2545

45. adenosine deaminase (RXN0757)
   Deoxyadenosine + H2O + H -> Deoxyinosine + NH3  (cytosol)
   Genes: RSP_1597

46. nucleoside diphosphate kinase (RXN0735)
   ATP + GDP <-> ADP + GTP  (cytosol)
   Genes: RSP_2894

47. nucleoside diphosphate kinase (RXN0736)
   ATP + IDP <-> ADP + ITP  (cytosol)
   Genes: RSP_2894

48. nucleoside triphosphate pyrophosphohydrolase (RXN0741)
   ITP + H2O -> IMP + Diphosphate + H  (cytosol)
   Genes: RSP_2912

49. 5-nucleotidase (RXN0715)
   IMP + H2O -> Inosine + Orthophosphate  (cytosol)
   Genes: RSP_0955 or RSP_2545

50. inosine-5-monophosphate dehydrogenase (RXN0734)
   IMP + NAD + H2O -> Xanthosine5'-phosphate + NADH + H  (cytosol)
   Genes: RSP_2868

51. 5-nucleotidase (RXN0717)
   Xanthosine5'-phosphate + H2O -> Xanthosine + Orthophosphate  (cytosol)
   Genes: RSP_0955 or RSP_2545

52. adenylosuccinate synthetase (RXN0755)
   GTP + IMP + L-Aspartate -> GDP + Orthophosphate + N6-(1,2-Dicarboxyethyl)-AMP + 2 H  (cytosol)
   Genes: RSP_0366

53. nucleoside diphosphate kinase (RXN0739)
   ATP + dIDP <-> ADP + dITP  (cytosol)
   Genes: RSP_2894

54. nucleoside triphosphate pyrophosphohydrolase (RXN0744)
   dITP + H2O -> 2'-Deoxyinosine5'-phosphate + Diphosphate + H  (cytosol)
   Genes: RSP_2912

55. nucleoside triphosphate pyrophosphohydrolase (RXN0740)
   GTP + H2O -> GMP + Diphosphate + H  (cytosol)
   Genes: RSP_2912

56. RelA/SpoT family protein (RXN0753)
   ATP + GTP -> AMP + Guanosine3'-diphosphate5'-triphosphate + H  (cytosol)
   Genes: RSP_1670

57. RXN1402
   Guanosine3'-diphosphate5'-triphosphate + H2O -> Guanosine3',5'-bis(diphosphate) + Orthophosphate + H  (cytosol)
   Genes: RSP_2771 or RSP_0782

58. RelA/SpoT family protein (RXN1312)
   Guanosine3',5'-bis(diphosphate) + H2O -> GDP + Diphosphate  (cytosol)
   Genes: RSP_1670

59. AMP nucleosidase (RXN0758)
   AMP + H2O -> Adenine + D-Ribose5-phosphate  (cytosol)
   Genes: RSP_1387

60. phosphoribosyl pyrophosphate synthetase (RXN0699)
   ATP + D-Ribose5-phosphate -> AMP + 5-Phospho-alpha-D-ribose1-diphosphate + H  (cytosol)
   Genes: RSP_2301

61. 2,3-cyclic-nucleotide 2-phosphodiesterase (RXN0760)
   2',3'-CyclicAMP + H2O <-> 3'-AMP + H  (cytosol)
   Genes: RSP_0709

62. stationary phase survival protein SurE (RXN0720)
   3'-AMP + H2O -> Adenosine + Orthophosphate  (cytosol)
   Genes: RSP_2545

63. 2,3-cyclic-nucleotide 2-phosphodiesterase (RXN0761)
   2',3'-CyclicGMP + H2O <-> 3'-GMP + H  (cytosol)
   Genes: RSP_0709

64. stationary phase survival protein SurE (RXN0721)
   3'-GMP + H2O -> Guanosine + Orthophosphate  (cytosol)
   Genes: RSP_2545

65. Guanosine 3'-phosphate phosphohydrolase (RXN1778)
   3'-GMP + H2O -> Guanosine + Orthophosphate  (cytosol)
   Genes: RSP_2545

66. adenylate kinase (RXN0762)
   ATP + AMP -> 2 ADP  (cytosol)
   Genes: RSP_1736 or RSP_0578

67. adenylate kinase (RXN0763)
   ATP + dAMP <-> ADP + dADP  (cytosol)
   Genes: RSP_1736 or RSP_0578

68. nucleoside diphosphate kinase (RXN0737)
   ATP + dADP <-> ADP + dATP  (cytosol)
   Genes: RSP_2894

69. ribonucleotide-diphosphate reductase (RXN0751)
   dADP + Thioredoxindisulfide + H2O <-> Thioredoxin + ADP  (cytosol)
   Genes: RSP_2495 or RSP_3547

70. ribonucleotide-diphosphate reductase (RXN0750)
   dGDP + Thioredoxindisulfide + H2O <-> GDP + Thioredoxin  (cytosol)
   Genes: RSP_2495 or RSP_3547

71. putative deoxyribonucleotide triphosphate pyrophosphatase (RXN0765)
   ATP + H2O -> ADP + Orthophosphate + H  (cytosol)
   Genes: RSP_1222

72. RXN1357
   GTP + H + H2O -> NH3 + XTP  (cytosol)
   Genes: none (spontaneous)

73. nucleoside triphosphate pyrophosphohydrolase (RXN0743)
   XTP + H2O -> Xanthosine5'-phosphate + Diphosphate + H  (cytosol)
   Genes: RSP_2912

74. Trimetaphosphate hydrolase (RXN1760)
   Trimetaphosphate + H2O <-> Triphosphate + H  (cytosol)
   Genes: ?

75. deoxyguanosinetriphosphate triphosphohydrolase-like protein (RXN0752)
   dGTP + H2O <-> Deoxyguanosine + Triphosphate  (cytosol)
   Genes: RSP_1621 or RSP_3644 or RSP_2659

76. Triphosphate phosphohydrolase (RXN1759)
   Triphosphate + H2O -> Diphosphate + Orthophosphate + H  (cytosol)
   Genes: RSP_2771 or RSP_0782

77. 5-nucleotidase (RXN0718)
   dGMP + H2O -> Deoxyguanosine + Orthophosphate  (cytosol)
   Genes: RSP_0955 or RSP_2545

78. nucleoside diphosphate kinase (RXN0738)
   ATP + dGDP <-> ADP + dGTP  (cytosol)
   Genes: RSP_2894

79. nucleoside triphosphate pyrophosphohydrolase (RXN0742)
   dGTP + H2O -> dGMP + Diphosphate + H  (cytosol)
   Genes: RSP_2912

80. guanylate kinase (RXN0749)
   ATP + dGMP <-> ADP + dGDP  (cytosol)
   Genes: RSP_2919

Genes: RSP_3204, RSP_3206, RSP_3205, RSP_3554, RSP_3555, RSP_2301, RSP_2454, RSP_1847, RSP_1970, RSP_2127, RSP_2128, RSP_2951, RSP_1969, RSP_1570, RSP_1571, RSP_2126, RSP_2258, RSP_2221, RSP_1100, RSP_1836, RSP_2786, RSP_2342, RSP_0955, RSP_2545, RSP_2207, RSP_2914, RSP_2868, RSP_2894, RSP_2912, RSP_0005, RSP_1896, RSP_2919, RSP_2495, RSP_3547, RSP_1621, RSP_3644, RSP_2659, RSP_1670, RSP_0366, RSP_1597, RSP_1387, RSP_0985, RSP_0709, RSP_1736, RSP_0578, RSP_1222, RSP_1555, RSP_1552, ?, RSP_2771, RSP_0782, RSP_3462, RSP_0184